AH2 (cpd11610) in ModelSEED biochemistry

formula H2, charge 0, mass 2.0

Synonyms: Donor; Hydrogen-donor; Reduced acceptor

KEGG C00030

Formed in:
- 2 H2O + 2 NO + A <=> 2 Nitrite + AH2 (rxn05795, EC 1.7.2.1)
- NADH + H+ + A <=> NAD + AH2 (rxn05796, EC 1.6.99.3, 1.6.99.5)
- NADPH + H+ + A <=> NADP + AH2 (rxn05797, EC 1.6.99.1)
- H2O + 2 ADP + 2 Phosphate + NH3 + A <=> 2 ATP + Hydroxylamine + AH2 (rxn05798, EC 1.3.99.15)
- H2O + NH3 + A <=> Hydroxylamine + AH2 (rxn05799, EC 1.7.99.1)
- 3 H2O + Trithionate + A <=> 3 Sulfite + AH2 (rxn05802, EC 1.8.99.3)
- H2O + CO + A <=> CO2 + AH2 (rxn05803, EC 1.2.99.2)
- D-Lactate + A <=> Pyruvate + AH2 (rxn05804, EC 1.1.99.6)
- (S)-2-Hydroxyglutarate + A <=> 2-Oxoglutarate + AH2 (rxn05805, EC 1.1.99.2)
- D-Glucose + A <=> Gluconolactone + AH2 (rxn05806, EC 1.1.99.10, 1.1.99.35)
- H2O + Acetaldehyde + A <=> Acetate + AH2 (rxn05812, EC 1.2.99.6)
- L-Malate + A <=> Oxaloacetate + AH2 (rxn05815, EC 1.1.5.4)
- A + Acyl-CoA <=> AH2 + Dehydroacyl-CoA (rxn05832, EC 1.3.99.13, 1.3.99.3)
- Succinate + A <=> Fumarate + AH2 (rxn05836, EC 1.3.99.1)
- Glycolate + A <=> Glyoxalate + AH2 (rxn05851, EC 1.1.99.14)
- H2O + A + RCHO <=> Carboxylic acid + AH2 (rxn05857, EC 1.2.99.3, 1.2.99.6)
- H2O + N-Methyl-L-glutamate + A <=> L-Glutamate + Formaldehyde + AH2 (rxn05869, EC 1.5.99.5)
- H2O + Sarcosine + A <=> Glycine + Formaldehyde + AH2 (rxn05870, EC 1.5.8.3, 1.5.99.1)
- 1-Alcohol + A <=> AH2 + RCHO (rxn05884, EC 1.1.99.20)
- Nitrite + A <=> Nitrate + AH2 (rxn05896, EC 1.7.99.4)
- Sucrose + A <=> 3-Ketosucrose + AH2 (rxn05898, EC 1.1.99.13)
- Glycerol-3-phosphate + A <=> Glycerone-phosphate + AH2 (rxn05900, EC 1.1.99.4, 1.1.99.5)
- AMP + Sulfite + A <=> APS + AH2 (rxn05903, EC 1.8.99.2)
- 3 H2O + H2S + A <=> Sulfite + AH2 (rxn05904, EC 1.8.99.1)
- D-Fructose + A <=> 5-Dehydro-D-fructose + AH2 (rxn05905, EC 1.1.99.11)
- H2O + Uracil + A <=> Malonylurea + AH2 (rxn05911, EC 1.17.99.4)
- Choline + A <=> Betaine aldehyde + AH2 (rxn05921, EC 1.1.99.1)
- Glycerol + A <=> Glycerone + AH2 (rxn05925, EC 1.1.99.22)
- Butyryl-CoA + A <=> Crotonyl-CoA + AH2 (rxn05936, EC 1.3.8.1)
- L-Proline + A <=> 1-Pyrroline-5-carboxylate + AH2 (rxn05947, EC 1.5.99.8)
- Palmitoyl-CoA + A <=> (2E)-Hexadecenoyl-CoA + AH2 (rxn05956)
- H2O + 4-Hydroxybenzoate + A <=> O2 + p-Hydroxybenzaldehyde + AH2 (rxn05959, EC 1.14.99.-)
- H2O + alpha-Amino acid + A <=> NH3 + AH2 + 2-Oxo acid (rxn05980, EC 1.4.99.1)
- H2O + D-Phenylalanine + A <=> NH3 + Phenylpyruvate + AH2 (rxn05991, EC 1.4.99.1)
- H2O + Thymine + A <=> AH2 + 5-Methylbarbiturate (rxn05999, EC 1.17.99.4)
- CELB + A <=> Cellobiose-1,5-lactone + AH2 (rxn06001, EC 1.1.99.18)
- H2O + Dimethylglycine + A <=> Formaldehyde + Sarcosine + AH2 (rxn06017, EC 1.5.8.4)
- L-Sorbose + A <=> 5-Dehydro-D-fructose + AH2 (rxn06026, EC 1.1.99.12)
- Sorbitol + A <=> L-Sorbose + AH2 (rxn06027, EC 1.1.99.21)
- GLCN + A <=> 2-Dehydro-D-gluconate + AH2 (rxn06034, EC 1.1.99.3)
- Androstanedione + A <=> Androstenedione + AH2 (rxn06053, EC 1.3.99.5)
- 5beta-Androstane-3,17-dione + A <=> Androstenedione + AH2 (rxn06054, EC 1.3.99.6)
- H2O + A + RCH2NH2 <=> NH3 + AH2 + RCHO (rxn06057, EC 1.4.99.4)
- S-Dihydroorotate + A <=> Orotate + AH2 (rxn06059, EC 1.3.99.11)
- H2O + Spermidine + A <=> 4-Aminobutanal + 1,3-Propanediamine + AH2 (rxn06061, EC 1.5.99.6)
- L-Pipecolate + A <=> delta1-Piperideine-6-L-carboxylate + AH2 (rxn06127, EC 1.5.99.3)
- 5beta-Pregnane-3,20-dione + A <=> Progesterone + AH2 (rxn06132, EC 1.3.99.6)
- Cyclohexanone + A <=> Cyclohex-2-enone + AH2 (rxn06137, EC 1.3.99.14)
- 2 H+ + Prostaglandin H2 + A <=> PGF2a + AH2 (rxn06146)
- Glutaryl-CoA + A <=> CO2 + Crotonyl-CoA + AH2 (rxn06172, EC 1.3.99.7)
- Androstanolone + A <=> Testosterone + AH2 (rxn06174, EC 1.3.99.5)
- 5beta-Dihydrotestosterone + A <=> Testosterone + AH2 (rxn06175, EC 1.3.99.6)
- H2O + Phenethylamine + A <=> NH3 + alpha-Tolualdehyde + AH2 (rxn06189, EC 1.4.9.2, 1.4.99.4)
- 3-Oxo-5beta-steroid + A <=> 3-Oxo-delta4-steroid + AH2 (rxn06203, EC 1.3.99.6)
- 3-Oxo-5alpha-steroid + A <=> 3-Oxo-delta4-steroid + AH2 (rxn06204, EC 1.3.99.5)
- H2O + N2 + A <=> Nitrous oxide + AH2 (rxn06246, EC 1.7.2.4)
- H2O + A + (R,S)-Nicotine <=> (S)-6-Hydroxynicotine + AH2 (rxn06265, EC 1.5.99.4)
- Dopaquinone + A <=> Leucodopachrome + AH2 (rxn06286)
- H2O + 2-Furoyl-CoA + A <=> S-(5-Hydroxy-2-furoyl)-CoA + AH2 (rxn06291, EC 1.3.99.8)
- H2O + Formylmethanofuran + A <=> CO2 + Methanofuran + AH2 (rxn06294, EC 1.2.99.5)
- A + PVA <=> AH2 + Oxidized polyvinyl alcohol (rxn06320, EC 1.1.2.6, 1.1.99.23)
- (R)-Pantolactone + A <=> 2-Dehydropantolactone + AH2 (rxn06327, EC 1.1.99.27)
- 2-Methylbutyryl-CoA + A <=> Tiglyl-CoA + AH2 (rxn06334, EC 1.3.8.1, 1.3.99.12)
- Ascorbate radical + A <=> Dehydroascorbate + AH2 (rxn06337)
- UroporphyrinogenIII + A <=> 6 H+ + Uroporphyrin III + AH2 (rxn06339)
- 3-Hydroxycyclohexanone + A <=> Dihydroresorcinol + AH2 (rxn06343, EC 1.1.99.26)
- L-Galactono-1,4-lactone + A <=> D-Galacturonolactone + AH2 (rxn06350)
- 18-Hydroxycorticosterone + A <=> 2 H+ + Aldosterone + AH2 (rxn06352)
- trans-4-Hydroxy-L-proline + A <=> 3-Hydroxy-L-1-pyrroline-5-carboxylate + AH2 (rxn06358, EC 1.5.99.8)
- H2O + Selenide + A <=> Selenite + AH2 (rxn06419, EC 1.8.99.1)
- Ergosterol + A <=> 2 H+ + 5,7,22,24(28)-Ergostatetraenol + AH2 (rxn06450, EC 1.3.1.71)
- H2O + Quinaldate + A <=> Kynurenate + AH2 (rxn06457, EC 1.3.99.18)
- 11beta,21-Dihydroxy-3,20-oxo-5beta-pregnan-18-al + A <=> Aldosterone + AH2 (rxn06463)
- Desmosterol + A <=> 7-Dehydrodesmosterol + AH2 (rxn06464)
- 3-Oxosteroid + A <=> 3-Oxo-delta1-steroid + AH2 (rxn06471, EC 1.3.99.4)
- (S)-Mandelate + A <=> Benzoylformate + AH2 (rxn06486, EC 1.1.99.31)
- beta-Carotene + A <=> Lycopene + AH2 (rxn06497)
- gamma-Carotene + A <=> H+ + beta-Carotene + AH2 (rxn06498)
- (+)-Reticuline + A <=> 1,2-Dehydroreticuline + AH2 (rxn06501, EC 1.5.-.-)
- 5beta-Pregnane-11beta,21-diol-3,20-dione + A <=> Corticosterone + AH2 (rxn06506, EC 1.3.99.6)
- PAN + A <=> Pantol + AH2 (rxn06534)
- beta-Cyclopiazonate + A <=> alpha-Cyclopiazonate + AH2 (rxn06580, EC 1.21.99.1)
- Isovaleryl-CoA + A <=> Dimethylacryloyl-CoA + AH2 (rxn06585, EC 1.3.8.4)
- N-Hydroxy-L-tyrosine + A <=> CO2 + 4-Hydroxyphenylacetaldoxime + AH2 + H2 (rxn06593)
- (S)-4-Hydroxymandelate + A <=> 4-Hydroxybenzoylformate + AH2 (rxn06609, EC 1.1.99.31)
- CoproporphyrinogenIII + A <=> 6 H+ + Coproporphyrin III + AH2 (rxn06613)
- Dihydroneopterin + A <=> Neopterin + AH2 (rxn06746)
- 7alpha-Hydroxytestosterone + A <=> 7alpha-Hydroxyandrostenedione + AH2 (rxn06779)
- zeta-Carotene + A <=> Lycopene + AH2 (rxn06791)
- H+ + Neurosporene + A <=> beta-Zeacarotene + AH2 (rxn06793, EC 1.14.-.-)
- beta-Zeacarotene + A <=> gamma-Carotene + AH2 + H2 (rxn06794, EC 1.14.99.30)
- 21-Hydroxy-5beta-pregnane-3,11,20-trione + A <=> 11-Dehydrocorticosterone + AH2 (rxn06796, EC 1.3.99.6)
- H2O + 21-Deoxycortisol + A <=> O2 + 11beta-Hydroxyprogesterone + AH2 (rxn06797, EC 1.14.99.9)
- CoproporphyrinogenI + A <=> 6 H+ + Coproporphyrin I + AH2 (rxn06827)
- (3Z)-Phycocyanobilin + A <=> (3Z)-Phycoerythrobilin + AH2 (rxn06829)
- (3Z)-Phycocyanobilin + A <=> 2 H+ + (3Z)-Phytochromobilin + AH2 (rxn06839)
- 6-Keto-PGF1a + A <=> 6-Keto-PGE1 + AH2 (rxn06841)
- Thromboxane B2 + A <=> 11-Dehydro-thromboxane B2 + AH2 (rxn06842)
- Isopyridoxal + A <=> 5-Pyridoxolactone + AH2 (rxn06851)
- H2O + 2-Benzazine + A <=> 1(2H)-Isoquinolinone + AH2 (rxn06866, EC 1.3.99.16)
- H2O + Quinoline + A <=> 1(2H)-Isoquinolinone + AH2 (rxn06867, EC 1.3.99.17)
- H2O + Cinchonic acid + A <=> 2(1H)-Quinolinone + AH2 (rxn06873, EC 1.3.99.19)
- 4-Hydroxybenzoyl-CoA + A <=> H2O + Benzoyl-CoA + AH2 (rxn06896, EC 1.3.99.20)
- Glutaryl-CoA + A <=> Glutaconyl-1-CoA + AH2 (rxn06938, EC 1.3.99.32, 1.3.99.7)
- 2,6-Dihydroxycyclohexane-1-carboxyl-CoA + A <=> 6-Oxo-2-hydroxycyclohexane-1-carboxyl-CoA + AH2 (rxn06939, EC 1.1.-.-)
- Cyclohexane-1-carboxyl-CoA + A <=> Cyclohex-1-ene-1-carboxyl-CoA + AH2 (rxn06944, EC 1.3.-.-)
- Glycine + 2 A <=> CO2 + HCN + 2 AH2 (rxn06951, EC 1.4.99.5)
- H2O + N6-Dimethylallyladenine + A <=> Adenine + 3-Methylbut-2-enal + AH2 (rxn06952, EC 1.5.99.12)
- H2O + Ethylenzene + A <=> (S)-1-Phenylethanol + AH2 (rxn06960, EC 1.17.99.2)
- Arsenite + A <=> Arsenate + AH2 (rxn06964, EC 1.20.99.1)
- Cl- + TCE + A <=> PCE + AH2 (rxn06965, EC 1.97.1.8)
- A <=> AH2 (rxn07086, EC 1.1.99.18)
- 2-Hydroxy-4-isopropenylcyclohexane-1-carboxyl-CoA + A <=> 4-Isopropenyl-2-oxy-cyclohexanecarboxyl-CoA + AH2 (rxn07103, EC 1.1.-.-)
- O2 + Myrtenol + A <=> 2 H2O + Myrtenal + AH2 (rxn07106, EC 1.1.-.-)
- H2O + Myrtenal + A <=> Myrtenic acid + AH2 (rxn07107, EC 1.2.-.-)
- N-Hydroxy-L-tyrosine + A <=> CO2 + (Z)-4-Hydroxyphenylacetaldehyde-oxime + AH2 + H2 (rxn07119)
- 2-Dehydro-D-gluconate + A <=> 2,5-diketo-D-gluconate + AH2 (rxn07186, EC 1.1.99.4)
- Pyridoxol + A <=> Isopyridoxal + AH2 (rxn07187, EC 1.1.99.9)
- A + (2R)-Hydroxy-carboxylate <=> AH2 + 2-Oxo acid (rxn07188, EC 1.1.99.30)
- 13,14-Dihydroretinol + A <=> Retinol + AH2 (rxn07195, EC 1.3.99.23)
- H2O + A + D-Amino acid <=> NH3 + AH2 + 2-Oxo acid (rxn07196, EC 1.4.99.1)
- H2O + Taurine + A <=> NH3 + Sulfoacetaldehyde + AH2 (rxn07197, EC 1.4.99.2)
- Hydrazine + A <=> N2 + AH2 (rxn07198, EC 1.7.99.8)
- A + H2 <=> AH2 (rxn07201, EC 1.12.99.6)
- H2O + p-Cresol + A <=> p-Hydroxybenzaldehyde + AH2 (rxn07206, EC 1.17.99.1)
- H2O + Selenite + A <=> Selenate + AH2 (rxn07210, EC 1.97.1.9)
- A + Pyranose <=> AH2 + 2-Dehydropyranose (rxn07244, EC 1.1.99.29)
- A + Pyranoside <=> AH2 + 3-Dehydropyranoside (rxn07245, EC 1.1.99.29)
- H2O + (25R)-3alpha,7alpha,12alpha-Trihydroxy-5beta-cholestan-26-oyl-CoA + A <=> (24R,25R)-3alpha,7alpha,12alpha,24-Tetrahydroxy-5beta-cholestan-26- oyl-CoA + AH2 (rxn07253, EC 1.17.99.3)
- H2O + A + (R,S)-Nicotine <=> (R)-6-Hydroxynicotine + AH2 (rxn07736, EC 1.5.99.4)
- A + Citronellyl-CoA <=> Geranoyl-CoA + AH2 (rxn07878, EC 1.3.99.-)
- 2 H2O + Trithionate + A <=> 3 Sulfite + AH2 (rxn11417)
- CoproporphyrinogenIII + 3 A <=> Coproporphyrin III + 3 AH2 (rxn11593)
- 3 H2O + 4-Imidazolone-5-propanoate + A <=> NH3 + Formate + 4-Oxoglutaramate + AH2 (rxn11597)
- Phytoene + A <=> Phytofluene + AH2 (rxn11619, EC 1.3.5.5)
- Phytofluene + A <=> zeta-Carotene + AH2 (rxn11620, EC 1.3.5.5, 1.3.99.28)
- A + N-Hydroxy-amino acid <=> AH2 + 2-Oxoacid oxime (rxn11638, EC 1.14.13.-)
- H2O + Quinoline + A <=> 2(1H)-Quinolinone + AH2 (rxn11648, EC 1.3.99.17)
- H2O + Mg-Protoporphyrin IX 13-monomethyl ester + A <=> 13(1)-Hydroxy-Mg-protoporphyrin IX 13-monomethyl ester + AH2 (rxn11665)
- 13(1)-Hydroxy-Mg-protoporphyrin IX 13-monomethyl ester + A <=> 13(1)-Oxo-Mg-protoporphyrin IX 13-monomethyl ester + AH2 (rxn11666)
- 13(1)-Oxo-Mg-protoporphyrin IX 13-monomethyl ester + A <=> Divinylprotochlorophyllide + AH2 (rxn11667)
- 3 H2O + Selenide + 3 A <=> 2 H+ + Selenite + 3 AH2 (rxn11986, EC 1.8.99.1)
- H2O + Cinchonic acid + A <=> AH2 + 2-Oxo-1,2-dihydroquinoline-4-carboxylate (rxn12006, EC 1.3.99.19)
- H2O + Methanamine + A <=> NH3 + Formaldehyde + AH2 (rxn13964, EC 1.4.9.1)
- A + (25S)-3alpha,7alpha-Dihydroxy-5beta-cholestanoyl-CoA <=> 3alpha,7alpha-Dihydroxy-5beta-cholest-24-enoyl-CoA + AH2 (rxn14015, EC 1.17.99.3)
- H2O + Prostaglandin H2 + A <=> PGG2 + AH2 (rxn14018, EC 1.14.99.1)
- 2 ADP + 2 Phosphate + NH3 + A <=> H2O + 2 ATP + Hydroxylamine + AH2 (rxn14021, EC 1.3.7.8)
- 2 Ascorbate radical + A <=> 2 Dehydroascorbate + AH2 (rxn14128)
- GLCN + A <=> 2-Keto-D-gluconic acid + AH2 (rxn14158)
- LACT + A <=> 3-Ketolactose + AH2 (rxn14171, EC 1.1.99.13)
- 2 L-Ascorbate + A <=> 2 Ascorbate radical + AH2 (rxn14195, EC 1.14.-.-)
- 2-Keto-D-gluconic acid + A <=> 2,5-diketo-D-gluconate + AH2 (rxn14252)
- Isobutyryl-CoA + A <=> Methacrylyl-CoA + AH2 (rxn14277, EC 1.3.8.1, 1.3.99.-)
- A + QH2 <=> AH2 + Q (rxn14356, EC 1.6.5.3)
- H2O + Nitrite + A <=> Nitrate + AH2 (rxn14358, EC 1.7.99.4)
- A + (25S)-3alpha,7alpha,12alpha-Trihydroxy-5beta-cholestan-26-oyl-CoA <=> 3alpha,7alpha,12alpha-Trihydroxy-5beta-cholest-24-enoyl-CoA + AH2 (rxn14367, EC 1.17.99.3)
- beta-D-Glucose + A <=> Gluconolactone + AH2 (rxn15031, EC 1.1.99.10)
- A + alpha-D-Glucose <=> Gluconolactone + AH2 (rxn15032, EC 1.1.99.10)
- H2O + A + RCHO <=> AH2 + Fatty acid (rxn15054, EC 1.2.99.3, 1.2.99.6)
- alpha-Cellobiose + A <=> Cellobiose-1,5-lactone + AH2 (rxn15199, EC 1.1.99.18)
- beta-Cellobiose + A <=> Cellobiose-1,5-lactone + AH2 (rxn15200, EC 1.1.99.18)
- beta-Lactose + A <=> 3-Ketolactose + AH2 (rxn15232, EC 1.1.99.13)
- H2O + Nicotine + A <=> (S)-6-Hydroxynicotine + AH2 (rxn15374, EC 1.5.99.4)
- H2O + A + (R)-Nicotine <=> (S)-6-Hydroxynicotine + AH2 (rxn15375, EC 1.5.99.4)
- 3-Oxo-5beta-steroid + A <=> 3-Oxo-delta1-steroid + AH2 (rxn15423, EC 1.3.99.4)
- 3-Oxo-5alpha-steroid + A <=> 3-Oxo-delta1-steroid + AH2 (rxn15424, EC 1.3.99.4)
- H+ + I- + A + 3,3',5'-Triiodo-L-thyronine <=> T4 + AH2 (rxn15663, EC 1.97.1.11)
- A + Rhodopin <=> AH2 + 3,4-Dehydrorhodopin (rxn15684, EC 1.3.99.27)
- H2O + Nicotine + A <=> (R)-6-Hydroxynicotine + AH2 (rxn15708, EC 1.5.99.4)
- H2O + A + (R)-Nicotine <=> (R)-6-Hydroxynicotine + AH2 (rxn15709, EC 1.5.99.4)
- A + (2S)-Methylsuccinyl-CoA <=> Mesaconyl-CoA + AH2 (rxn16152)
- Formate + A <=> CO2 + AH2 (rxn16325, EC 1.1.99.33)
- D-Proline + A <=> 1-Pyrroline-2-carboxylate + AH2 (rxn16338, EC 1.5.99.13)
- L-Sorbose + A <=> AH2 + L-Sorbosone (rxn16395, EC 1.1.99.32)
- zeta-Carotene + 2 A <=> Lycopene + 2 AH2 (rxn16502, EC 1.3.99.26)
- 15-cis-Phytoene + 3 A <=> Neurosporene + 3 AH2 (rxn16537, EC 1.3.99.28)
- 15-cis-Phytoene + A <=> Phytofluene + AH2 (rxn16538, EC 1.3.99.28, 1.3.99.29)
- 15-cis-Phytoene + 2 A <=> zeta-Carotene + 2 AH2 (rxn16539, EC 1.3.99.29)
- 15-cis-Phytoene + 5 A <=> 5 AH2 + 3,4-Dehydrolycopene (rxn16549, EC 1.3.99.30)
- 15-cis-Phytoene + 4 A <=> Lycopene + 4 AH2 (rxn16562, EC 1.3.99.31)
- Androstenedione + A <=> AH2 + Androsta-1,4-diene-3,17-dione (rxn16722, EC 1.3.99.4)
- A + (S)-2-Methylbutanoyl-CoA <=> Tiglyl-CoA + AH2 (rxn39382)
- H2O + Quinoline + A <=> 2-Quinolone + AH2 (rxn39486)
- CELB + A <=> AH2 + (Glc)1(Glc-1,5-lactone)1 (rxn39673)
- A + (R)-2-Hydroxyacid <=> AH2 + 2-Oxo acid (rxn39793)
- H2O + 6-Hydroxypseudooxynicotine + A <=> AH2 + 2,6-Dihydroxypseudooxynicotine (rxn39814, EC 1.5.99.14)
- A + 2 1,2-Benzoquinone monoimine <=> Isophenoxazine + AH2 (rxn39920)
- A + 15,15'-dihydroxy-beta-carotene <=> 2 Retinal + AH2 (rxn39997)
- H2O + D-Glyceraldehyde + A <=> Glycerate + AH2 (rxn40156, EC 1.2.99.8)
- A + Dihydrourocanate <=> Urocanate + AH2 (rxn40162, EC 1.3.99.33)
- A + 2,3-Bis-(O-phytanyl)-sn-glycerol 1-phosphate <=> 2,3-Bis-O-(geranylgeranyl)glycerol 1-phosphate + AH2 (rxn40163, EC 1.3.99.34)
- A + (S)-2-Acetolactate <=> CO2 + DTYL + AH2 (rxn40288)
- (R)-2-Hydroxyglutarate + A <=> 2-Oxoglutarate + AH2 (rxn40333, EC 1.1.99.39)
Consumed in:
- 2 NO + AH2 <=> H2O + Nitrous oxide + A (rxn05801, EC 1.7.2.5)
- 3 O2 + Heme + 3 AH2 <=> 3 H2O + CO + Biliverdin + Fe+2 + 3 A (rxn05808, EC 1.14.99.3)
- 3-phosphoadenylylsulfate + H+ + AH2 <=> ADP + Sulfite + A (rxn05888)
- O2 + 4-Anisic acid + AH2 <=> H2O + Formaldehyde + 4-Hydroxybenzoate + A (rxn05960, EC 1.14.99.15)
- O2 + 3-Hydroxybenzoate + AH2 <=> H2O + 2,3-Dihydroxybenzoate + A (rxn06014, EC 1.14.99.23)
- 2 O2 + Arachidonate + AH2 <=> H2O + Prostaglandin H2 + A (rxn06021, EC 1.14.99.1)
- O2 + Neu5Ac + AH2 <=> H2O + NeuNGc + A (rxn06048)
- O2 + Androstenedione + AH2 <=> H2O + Testololactone + A (rxn06052, EC 1.14.99.12)
- O2 + AH2 + Steroid <=> H2O + A + 21-Hydroxysteroid (rxn06102, EC 1.14.99.10)
- O2 + AH2 + Steroid <=> H2O + A + 17alpha-Hydroxysteroid (rxn06103, EC 1.14.99.9)
- O2 + Progesterone + AH2 <=> H2O + 17alpha-Hydroxyprogesterone + A (rxn06128, EC 1.14.99.9)
- O2 + Progesterone + AH2 <=> H2O + Testosterone acetate + A (rxn06129, EC 1.14.99.4)
- O2 + Progesterone + AH2 <=> H2O + DOC + A (rxn06130, EC 1.14.99.10)
- O2 + Progesterone + AH2 <=> H2O + 11alpha-Hydroxyprogesterone + A (rxn06131, EC 1.14.99.14)
- O2 + Ecdysone + AH2 <=> H2O + 20-Hydroxyecdysone + A (rxn06161, EC 1.14.99.22)
- 2 H2O + 2 ATP + Benzoyl-CoA + AH2 <=> 2 ADP + 2 Phosphate + Cyclohexa-1,5-dienecarbonyl-CoA + A (rxn06167, EC 1.3.7.8)
- Sulfoacetaldehyde + AH2 <=> Isethionate + A (rxn06187, EC 1.1.1.313)
- O2 + 21-Deoxycortisol + AH2 <=> H2O + Cortisol + A (rxn06261, EC 1.14.99.10)
- O2 + Supraene + AH2 <=> H2O + Squalene 2,3-oxide + A (rxn06266, EC 1.14.13.132)
- O2 + Estradiol + AH2 <=> H2O + 6beta-Hydroxyestradiol-17beta + A (rxn06310, EC 1.14.99.11)
- O2 + 2-Pyridone + AH2 <=> H2O + 2,5-Dihydroxypyridine + A (rxn06342, EC 1.14.99.26)
- O2 + 17alpha-Hydroxyprogesterone + AH2 <=> H2O + Cortodoxone + A (rxn06361, EC 1.14.99.10)
- O2 + AH2 + Stearoyl-[acyl-carrier protein] <=> 2 H2O + 3 H+ + A + Octadecenoyl-ACP (rxn06369, EC 1.14.19.2)
- O2 + Kynurenate + AH2 <=> 7,8-Dihydro-7,8-dihydroxykynurenate + A (rxn06380, EC 1.14.99.2)
- O2 + Vitamin K1 + AH2 <=> H2O + Vitamin K1 oxide + A (rxn06395, EC 1.14.99.20)
- Chlorate + AH2 <=> H2O + Chlorite + A (rxn06415, EC 1.97.1.1)
- L-Selenocysteine + AH2 <=> L-Alanine + Selenide + A (rxn06420, EC 4.4.1.16)
- Selenocysteine + AH2 <=> L-Alanine + Selenide + A (rxn06421, EC 4.4.1.16)
- T4 + AH2 <=> H+ + I- + T3 + A (rxn06466, EC 1.97.1.10)
- O2 + Pregnenolone + AH2 <=> H2O + 17alpha-Hydroxypregnenolone + A (rxn06482, EC 1.14.99.9)
- O2 + Pregnenolone + AH2 <=> H2O + 21-Hydroxypregnenolone + A (rxn06483, EC 1.14.99.10)
- O2 + Linoleoyl-CoA + AH2 <=> 2 H2O + gamma-Linolenoyl-CoA + A (rxn06492, EC 1.14.19.3)
- O2 + 11beta-Hydroxyprogesterone + AH2 <=> H2O + Corticosterone + A (rxn06505, EC 1.14.99.10)
- 2 O2 + Latia luciferin + AH2 <=> H2O + CO2 + Formate + Oxidized Latia luciferin + A + hn (rxn06521, EC 1.14.99.21)
- O2 + Juglone + AH2 <=> H2O + 3,5-Dihydroxy-1,4-naphthoquinone + A (rxn06654, EC 1.14.99.27)
- O2 + Linalool + AH2 <=> H2O + (E)-3,7-Dimethylocta-1,6-diene-3,8-diol + A (rxn06667, EC 1.14.13.151, 1.14.99.28)
- O2 + Pregna-4,9(11)-diene-3,20-dione + AH2 <=> H2O + 9,11alpha-Epoxypregn-4-ene-3,20-dione + A (rxn06676, EC 1.14.99.24)
- O2 + AH2 + [eIF5A-precursor]-deoxyhypusine <=> H2O + A + [eIF5A-precursor]-hypusine (rxn06693, EC 1.14.99.29)
- O2 + AH2 + 1-Alkyl-2-acylglycerophosphoethanolamine <=> 2 H2O + A + Plasmenylethanolamine (rxn06730, EC 1.14.99.19)
- 7-Dehydrodesmosterol + AH2 <=> 5alpha-Cholesta-7,24-dien-3beta-ol + A (rxn06762)
- O2 + zeta-Carotene + AH2 <=> 2 H2O + Neurosporene + A (rxn06790, EC 1.3.5.6, 1.3.99.26)
- O2 + Neurosporene + AH2 <=> 2 H2O + Lycopene + A (rxn06792, EC 1.3.5.6, 1.3.99.26)
- 7alpha,12alpha-Dihydroxycholest-4-en-3-one + AH2 <=> 7alpha,12alpha-Dihydroxy-5alpha-cholestan-3-one + A (rxn06795, EC 1.3.99.5)
- AH2 + H2 + N-Hydroxy-amino acid <=> A + 2-Oxoacid oxime (rxn06821)
- UroporphyrinogenI + AH2 <=> 6 H+ + Uroporphyrin I + A (rxn06826)
- Phosphonoacetaldehyde + AH2 <=> 2-Hydroxyethylphosphonate + A (rxn06885)
- 2 H+ + DDMU + AH2 <=> DDMS + A (rxn06891)
- O2 + DDT + AH2 <=> cis-2,3-Dihydrodiol DDT + A (rxn06892)
- O2 + Linoleate + AH2 <=> H2O + Crepenynate + A (rxn06955, EC 1.14.99.33)
- O2 + Thiophene-2-carbonyl-CoA + AH2 <=> H2O + 5-Hydroxythiophene-2-carbonyl-CoA + A (rxn06957, EC 1.14.99.35)
- O2 + Taxa-4,11-diene + AH2 <=> H2O + Taxa-4(20),11(12)-dien-5alpha-ol + A (rxn07097, EC 1.14.99.37)
- Carvol + AH2 <=> (1R,4R)-Dihydrocarvone + A (rxn07104, EC 1.3.99.25)
- alpha-Pinene + AH2 <=> H2O + Myrtenol + A (rxn07105, EC 1.14.-.-)
- O2 + Dihydroceramide + AH2 <=> 2 H2O + Ceramide + A (rxn07109, EC 1.14.-.-)
- O2 + Linoleate + AH2 <=> 2 H2O + Gamolenic acid + A (rxn07179, EC 1.14.19.3)
- O2 + Cholesterol + AH2 <=> H2O + 25-Hydroxycholesterol + A (rxn07205, EC 1.14.99.38)
- O2 + AH2 + Cathasterone <=> H2O + A + Teasterone (rxn07275, EC 1.14.-.-)
- O2 + AH2 + Campestanol <=> H2O + A + 6alpha-Hydroxycampestanol (rxn07299)
- O2 + AH2 + Typhasterol <=> H2O + A + Castasterone (rxn07302)
- O2 + Linolenate + AH2 <=> 2 H2O + A + Stearidonic acid (rxn07651, EC 1.14.19.-)
- O2 + AH2 + alpha-Linolenoyl-CoA <=> 2 H2O + A + Stearidonoyl-CoA (rxn07723, EC 1.14.19.3)
- PAN + 2 AH2 <=> H2O + Pantol + 2 A (rxn11582)
- O2 + (S)-N-Methylcoclaurine + AH2 <=> H2O + (S)-3'-Hydroxy-N-methylcoclaurine + A (rxn11615, EC 1.14.18.1)
- O2 + 19-Hydroxytestosterone + AH2 <=> 2 H2O + A + 19-Oxotestosterone (rxn11617)
- 2 O2 + zeta-Carotene + 2 AH2 <=> 4 H2O + Lycopene + 2 A (rxn11624)
- O2 + beta-Zeacarotene + AH2 <=> 2 H2O + gamma-Carotene + A (rxn11626)
- 4-Hydroxybenzoyl-CoA + AH2 <=> H2O + Benzoyl-CoA + A (rxn11651, EC 1.3.7.9)
- O2 + hexadecanoyl-acp + AH2 <=> H2O + A + hexadecenoyl-[acyl-carrier protein] (rxn11698, EC 1.14.19.2)
- S + AH2 <=> H2S + A (rxn11983)
- Vitamin K1 + AH2 <=> A + Phytonadiol (rxn11994, EC 1.6.5.2)
- DNTP + 3 AH2 <=> 2 H2O + Aminoparathion + 3 A (rxn12007)
- O2 + AH2 + 2,6-Naphthalenedisulfonic acid <=> Sulfite + A + 1,2-Dihydroxynaphthalene-6-sulfonate (rxn12014, EC 1.14.99.-)
- O2 + hexadecanoyl-acp + AH2 <=> 2 H2O + A + hexadecenoyl-[acyl-carrier protein] (rxn12017, EC 1.14.19.2)
- O2 + AH2 + 3'-N-Debenzoyl-2'-deoxytaxol <=> H2O + A + 3'-N-Debenzoyltaxol (rxn12022, EC 1.14.-.-)
- O2 + 17alpha-Hydroxypregnenolone + AH2 <=> H2O + Acetate + DHA + A (rxn12160, EC 1.14.99.9)
- O2 + 17alpha-Hydroxyprogesterone + AH2 <=> H2O + Acetate + Androstenedione + A (rxn12161, EC 1.14.99.9)
- AH2 + 4-Cholesten-7alpha,12alpha-diol-3-one <=> 7alpha,12alpha-Dihydroxy-5alpha-cholestan-3-one + A (rxn13992)
- O2 + 6-Hydroxynicotinate + AH2 <=> H2O + CO2 + 2,5-Dihydroxypyridine + A (rxn14006, EC 1.14.99.-)
- Glycine + 5-Formyltetrahydrofolate + AH2 + tRNA containing s2U <=> H2O + Tetrahydrofolate + A + tRNA containing cnm5s2U (rxn14208)
- 2 H2O + Bilirubin-bisglucuronoside + 3 AH2 <=> 2 Glucuronate + D-Urobilinogen + 3 A (rxn14254, EC 1.-.-.-, 3.2.1.31)
- H2O2 + AH2 <=> 2 H2O + A (rxn14265)
- Prostaglandin H2 + AH2 <=> PGF2a + A (rxn15318)
- 2 H2O + Bilirubin-bisglucuronoside + 3 AH2 <=> D-Urobilinogen + 2 beta-D-Glucuronic acid + 3 A (rxn15504, EC 1.-.-.-)
- (+)-alpha-Pinene + AH2 <=> H2O + Myrtenol + A (rxn15608, EC 1.14.-.-)
- O2 + Lycopene + AH2 <=> H2O + A + 3,4-Dehydrolycopene (rxn15683, EC 1.3.99.30)
- O2 + alpha-Carotene + AH2 <=> H2O + A + alpha-Cryptoxanthin (rxn15705, EC 1.14.99.45)
- O2 + NH3 + AH2 <=> H2O + Hydroxylamine + A (rxn16361, EC 1.14.99.39)
- O2 + beta-Amyrin + AH2 <=> H2O + A + 24-Hydroxy-beta-amyrin (rxn16446, EC 1.14.99.43)
- O2 + AH2 + Sophoradiol <=> H2O + Soyasapogenol B + A (rxn16447, EC 1.14.99.43)
- 4 O2 + 4 AH2 + 4,4'-Diapolycopene <=> 6 H2O + 4 A + 4,4'-Diapolycopenedial (rxn16514, EC 1.14.99.44)
- 2 O2 + 2 AH2 + 4,4'-Diaponeurosporene <=> 3 H2O + 2 A + 4,4'-Diaponeurosporen-4-al (rxn16575, EC 1.14.99.44)
- O2 + AH2 + 4,4'-Diaponeurosporen-4-al <=> H2O + A + 4,4'-Diaponeurosporenic acid (rxn16576, EC 1.14.99.44)
- H+ + gamma-Carotene + AH2 <=> beta-Carotene + A (rxn31246, EC 1.14.-.-)
- 2 H2O + 2 ATP + Benzoyl-CoA + AH2 <=> 2 Phosphate + Cyclohexa-1,5-dienecarbonyl-CoA + A (rxn31432)
- AH2 + (+)-(S)-Carvone <=> (1R,4S)-Iso-dihydrocarvone + A (rxn39692)
- O2 + AH2 + alpha-Pinene <=> H2O + Myrtenol + A (rxn39711)
- O2 + Zeinoxanthin + AH2 <=> H2O + Lutein + A (rxn39818)
- 3 O2 + 3 AH2 + 4,4'-Diaponeurosporene <=> 4 H2O + 3 A + 4,4'-Diaponeurosporenic acid (rxn39848)
- H2O + ATP + Chlorophyllide + AH2 <=> ADP + Phosphate + A + 3-Vinylbacteriochlorophyllide a (rxn39928, EC 1.3.99.35)
- O2 + AH2 + Chloroethane <=> H2O + Acetaldehyde + Cl- + A (rxn39931)
- O2 + beta-Carotene + AH2 <=> H2O + A + beta-carotene 15,15' epoxide (rxn39996)
- O2 + AH2 + (+)-Larreatricin <=> H2O + A + (+)-3'-Hydroxylarreatricin (rxn40070, EC 1.14.99.47)
- S-Adenosyl-L-methionine + L-Tyrosine + AH2 <=> L-Methionine + p-Cresol + 5'-Deoxyadenosine + A + Iminoglycine (rxn40101)
- 2 O2 + 2-Oxoglutarate + AH2 + Fumitremorgin B <=> H2O + CO2 + Succinate + A + Verruculogen (rxn40242, EC 1.14.11.38)
- 4 O2 + Heme + 4 AH2 <=> 4 H2O + CO + Fe+2 + 4 A + 5-Oxo-delta-bilirubin (rxn40261, EC 1.14.99.48)
- 4 O2 + Heme + 4 AH2 <=> 4 H2O + CO + Fe+2 + 4 A + 15-Oxo-beta-bilirubin (rxn40290)